# Amitraz (USP/INN)
KEGG drug D02380

Properties
  Formula: C19H23N3
  Exact mass: 293.1892
  Mol weight: 293.41

Efficacy
  Scabicide, Octopamine receptor agonist

Targets
  Octopamine receptor

Comment
  Same as: C10995

Cross-references
  CAS: 33089-61-1
  PubChem: 7849439
  ChEBI: 2665
  LigandBox: D02380
  J-GLOBAL: J1.887B
